Organism: Mycobacterium tuberculosis (strain ATCC 25618 / H37Rv)

Member: 3-hydroxybutyryl-CoA dehydrogenase, gene fadB2 (Rv0468), UniProt P9WNP7, EC 1.1.1.157
  3-hydroxybutanoyl-CoA + NAD(+) <=> acetoacetyl-CoA + NADH + H(+) [RHEA:42048] PMID:20378648
  acetoacetyl-CoA + NADPH + H(+) => (3S)-3-hydroxybutanoyl-CoA + NADP(+) [RHEA:16197] PMID:20378648
  Regulation: Activated by magnesium and calcium, and inhibited by zinc, nickel and cobalt.

Pathway: butanoate metabolism (lipid metabolism) in Mycobacterium tuberculosis (strain ATCC 25618 / H37Rv).
